Abcg2, Clock, Atf4 mouse PMID:22396548
Organism: Mus musculus
Type: Gene Ontology causal activity model
Gene products: Abcg2, Atf4, Clock

Activities:
1. activity of Atf4 [PMID 22396548]
   is causally upstream of or within step 2 (gene expression) [PMID 22396548]

2. gene expression
   input: Abcg2 [PMID 22396548]
   occurs in: small intestine [PMID 22396548]

3. cAMP response element binding, enabled by Atf4 [PMID 22396548]
   input: Abcg2 [PMID 22396548]

4. activity of Abcg2 [PMID 22396548]
   is causally upstream of or within step 5 (circadian rhythm) [PMID 22396548]

5. circadian rhythm
   occurs in: small intestine [PMID 22396548]

6. activity of Abcg2 [PMID 22396548]
   occurs in: liver [PMID 22396548]

7. activity of Abcg2 [PMID 22396548]
   occurs in: kidney cell [PMID 22396548]

8. activity of Clock [PMID 22396548]
   is causally upstream of or within step 9 (gene expression) [PMID 22396548]

9. gene expression
   input: Abcg2 [PMID 22396548]
   occurs in: small intestine [PMID 22396548]

10. activity of Abcg2 [PMID 22396548]
   is causally upstream of or within step 11 (xenobiotic transport) [PMID 22396548]

11. xenobiotic transport
   occurs in: small intestine [PMID 22396548]
   sulfasalazine

12. activity of Abcg2 [PMID 22396548]
   is causally upstream of or within step 13 (xenobiotic transport) [PMID 22396548]

13. xenobiotic transport
   occurs in: plasma [PMID 22396548]
   sulfasalazine